Post-translational modifications drive pancreatic cancer progression and immune evasion
Antigenic Dark Matter: Unexplored Post-Translational Modifications of Tumor-Associated and Tumor-Specific Antigens in Pancreatic Cancer. Amin Safa, et al. Cancers (Basel). 2025 Nov;17(21). PMC12609290, F3

Post-translational modifications drive pancreatic cancer progression and immune evasion. (a) PTMs in tumor development and signaling. Activated key PTM pathways in PDAC cells lead to cancer growth: glycosylation (e.g., by ST6GAL1) of receptors like EGFR promotes invasion; O-GlcNAcylation by OGT stabilizes oncoproteins such as β-catenin to drive proliferation; and kinase-mediated phosphorylation (e.g., MAPK/ERK) drives uncontrolled growth. (b) PTMs in avoiding the immune system. PTMs change the surface of tumor cells to make them less immune: Sialylated mucins (MUC1/MUC16) bind to inhibitory Siglec receptors on T and NK cells. O-GlcNAcylation and glycosylation stabilize the PD-L1 checkpoint protein, which stops T cells from entering

Automatic matches of the figure's words to Homo sapiens gene names (unchecked): ST6GAL1, MUC16, MUC1
